mt-mRNA modifications
Homo sapiens, MitoCarta3.0 (Rath et al. 2021, PMID:33174596)

Parent terms: is a mtRNA metabolism

Members (4):
- ANGEL2 (angel homolog 2): (matrix)
- MTPAP (mitochondrial poly(A) polymerase): (matrix)
- MYG1 (MYG1 exonuclease): (matrix)
- PDE12 (phosphodiesterase 12): (matrix)
